MNXR172316: N-hydroxyarylamine O-acetyltransferase

Reaction: N-Acetyl-2-methoxyaniline (MNXM1099764) + CoA (MNXM727276) = o-Anisidine (MNXM1099765) + acetyl-CoA (MNXM1104266)
Not balanced or not checked.
Compounds:
- N-Acetyl-2-methoxyaniline (MNXM1099764; sabiorkM:30258)
- CoA (MNXM727276; chebi:57287), C21H32N7O16P3S, charge -4, SMILES CC(C)(COP(=O)([O-])OP(=O)([O-])OC[C@H]1O[C@@H](N2C=NC3=C2N=CN=C3N)[C@H](O)[C@@H]1OP(=O)([O-])[O-])[C@@H](O)C(=O)NCCC(=O)NCCS
- o-Anisidine (MNXM1099765; sabiorkM:30259)
- acetyl-CoA (MNXM1104266; chebi:57288), C23H34N7O17P3S, charge -4, SMILES CC(=O)SCCNC(=O)CCNC(=O)[C@H](O)C(C)(C)COP(=O)([O-])OP(=O)([O-])OC[C@H]1O[C@@H](N2C=NC3=C2N=CN=C3N)[C@H](O)[C@@H]1OP(=O)([O-])[O-]
EC numbers: 2.3.1.118 (N-hydroxyarylamine O-acetyltransferase)

The same reaction in each source database:
- SABIO-RK 14452: Acetyl-CoA + o-Anisidine = Coenzyme A + N-Acetyl-2-methoxyaniline
